# Naftifine Drug Metabolism Action Pathway (PW144846)

Organism: Homo sapiens
Category: Drug Action

## Compounds and other labels in the diagram
Naftifine